Central carbon metabolism, including glycolysis, the pentose phosphate pathway, and the tricarboxylic acid cycle
Impact of Antibiotics with Various Target Sites on the Metabolome of Staphylococcus aureus. Kirsten Dörries, et al. Antimicrob Agents Chemother. 2014 Dec;58(12):7151-7163. PMC4249544, F3

Central carbon metabolism, including glycolysis, the pentose phosphate pathway, and the tricarboxylic acid cycle. Significantly enhanced or decreased FC of intracellular metabolite amounts are marked with up or down arrows (P ≤ 0.01). Alterations within 120 min after antibiotic treatment with ciprofloxacin, erythromycin, fosfomycin, and ampicillin and within 30 min of vancomycin treatment were taken into account. Data are based on mean values for quintuplicate samples. The arrows are colored according to the antibiotic stress: red, ciprofloxacin; green, erythromycin; blue, vancomycin; orange, ampicillin; and purple, fosfomycin. Metabolite abbreviations: glc, glucose; frc, fructose; sed, sedoheptulose; ery, erythrose; pg, phosphoglycerate; dhap, dihydroxyacetone phosphate; ga-3p, glyceraldehyde 3-phosphate; 1,3-bpg, 1,3-bisphosphoglycerate; pep, phosphoenolpyruvate; pyr, pyruvate; ac-CoA, acetyl-coenzyme A; cit, citrate; acn, aconitate; isocit, isocitrate; 2-og, 2-oxoglutarate; succ-CoA, succinyl-coenzyme A; succ, succinate; fum, fumarate; mal, malate; gl-6p, 6-phosphogluconate; ru-5p, ribulose 5-phosphate; r-5p, ribose 5-phosphate; xu-5p, xylulose 5-phosphate; prpp, phosphoribosylpyrophosphate; r-1,5bp, ribose 1,5-bisphosphate.

Candidate Homo sapiens genes, from OCR of the figure and alias matching: CIT, MAL, FOS
